MNXR130823: beta-glucosidase

Reaction: laminaritriose + H2O = beta-D-glucose + beta-D-glucosyl-(1->3)-D-glucose
Mass and charge balanced.
Compounds:
- laminaritriose (MNXM1108366; chebi:55514), C18H32O16, charge 0, SMILES OC[C@H]1O[C@@H](O[C@@H]2[C@@H](O)[C@H](O[C@H]3[C@H](O)[C@@H](CO)OC(O)[C@@H]3O)O[C@H](CO)[C@H]2O)[C@H](O)[C@@H](O)[C@@H]1O
- H2O (WATER; mnx:WATER), H2O, charge 0, SMILES [H]O[H]
- beta-D-glucose (MNXM1364060; chebi:15903), C6H12O6, charge 0, SMILES OC[C@H]1O[C@@H](O)[C@H](O)[C@@H](O)[C@@H]1O
- beta-D-glucosyl-(1->3)-D-glucose (MNXM732730; chebi:18411), C12H22O11, charge 0, SMILES OC[C@H]1O[C@@H](O[C@H]2[C@H](O)[C@@H](CO)OC(O)[C@@H]2O)[C@H](O)[C@@H](O)[C@@H]1O
EC numbers: 3.2.1.21 (beta-glucosidase); 3.2.1.25 (beta-mannosidase); 3.2.1.58 (glucan 1,3-beta-glucosidase); 3.2.1.74 (glucan 1,4-beta-glucosidase)

The same reaction in each source database:
- SABIO-RK 11822: H2O + Laminaritriose = beta-D-Glucose + Laminaribiose
